STM_v1_0: Glutamate Metabolism
Organism: Salmonella enterica subsp. enterica serovar Typhimurium str. LT2
3 reactions and 3 genes.

- L-Glutamine + H2O → L-Glutamate + Ammonium in the cytosol. Glutaminase (EC 6.3.5.2, 4.3.3.6, 6.3.5.5, 1.4.7.1, 6.3.5.4, 3.5.1.2, 6.3.4.2, 1.4.1.13, 3.5.1.38), encoded by yneH [STM1525].
- L-Glutamate + H2O + Nicotinamide adenine dinucleotide phosphate ⇌ 2-Oxoglutarate + H+ + Nicotinamide adenine dinucleotide phosphate - reduced + Ammonium in the cytosol. Glutamate dehydrogenase (NADP) (EC 1.4.1.13, 1.4.1.3, 1.4.1.4), encoded by gdhA [STM1299].
- L-Glutamine + H2O → L-Glutamate + Ammonium in the periplasm. Glutaminase (EC 6.3.5.2, 4.3.3.6, 6.3.5.5, 1.4.7.1, 6.3.5.4, 3.5.1.2, 6.3.4.2, 1.4.1.13, 3.5.1.38), encoded by ansB [STM3106].